Pathway figure: KEGG pathways related to resveratrol-targeted genes
Paper: Resveratrol promotes osteogenesis and alleviates osteoporosis by inhibiting p53. Tao Yu, et al. Aging (Albany NY). 2020 Jun 15;12(11):10359-10369. PMC7346062, F5
Possible Homo sapiens genes, matched automatically to the figure's text: AKT1, AKT2, AKT3, MDM2, TP63
Possible Mus musculus genes, matched automatically to the figure's text: Akt1, Akt2, Akt3, Mdm2, Cyct

Caption: KEGG pathways related to resveratrol-targeted genes. (A) Resveratrol-targeted genes related to the Prostate cancer pathway. (1) The PI3K-Akt signaling pathway and (2) p53 signaling pathways are associated with impaired G1/G2 arrest, reduced apoptosis, and genomic instability. (B) Resveratrol-targeted genes related to pathways in cancer. (1) The PI3K-Akt signaling pathway is associated with apoptosis evasion and proliferation. (C) Resveratrol-targeted genes related to the glioma pathway. (2) The p53 signaling pathway and (3) cell cycle pathway are associated with G1/S progression, uncontrolled proliferation, increased survival, and genomic instability. (D) Resveratrol-targeted genes related to the p53 signaling pathway. (3) The cell cycle pathway is associated with cell cycle arrest and p53 negative feedback. (E) Resveratrol-targeted genes related to the cell cycle signaling pathway, which is associated with biosynthesis of S-phase proteins and CycE DNA.
